HTC1 (SGD:S000005988)
Organism: Saccharomyces cerevisiae S288C
Type: Gene Ontology causal activity model

Annotated activities:
- HTC1 has no recorded molecular function [GO_REF:0000015]
- HTC1 has no recorded biological process [GO_REF:0000015]
Other statements:
- HTC1 (located in cytoplasm) [PMID 14562095]